purvalanol B
Type: synthetic organic

Targets:
- cyclin dependent kinase 2 [CDK2] (inhibitor, inhibition; pIC50 8.2; human; PMID 9677190)
- cyclin dependent kinase 4 [CDK4] (inhibitor, inhibition; pIC50 5.0; human; PMID 9677190)
- cyclin dependent kinase 5 [CDK5] (inhibitor, inhibition; pIC50 8.2; human; PMID 9677190)